acetaldehyde (Homo sapiens): relations recorded in Recon X
The pairs below are inferred automatically from reactions and complexes. Any citations are for those, not for the pair itself.

acetaldehyde is produced from (S)-N-Methylsalsolinol [PMID 8891913, 10556560]; (S)-salsolinol [PMID 8891913, 10556560]; 17alpha-hydroxypregnenolone [PMID 7893148, 9536209, 9931027, 10406467, 12915666]; 17alpha-hydroxyprogesterone [PMID 10406467, 12915666]; 2-deoxy-D-ribose 5-phosphate(2-) [PMID 25229427]; O-phosphonatoethanaminium(1-) [PMID 5498429]; cortisol [PMID 10049998]; ethanol [PMID 9982, 270680, 409715, 427099, 1755855, 1985938 and 20 more]; hydrogen peroxide [PMID 8769411, 19382904, 19382905].
acetaldehyde is used to produce (S)-N-Methylsalsolinol [PMID 8891913, 10556560]; (S)-salsolinol [PMID 8891913, 10556560]; acetate [PMID 18196, 4065146, 10631996, 12616643, 18983992, 18983993 and 3 more].
acetaldehyde reacts with 3-methoxytyramine [PMID 8891913, 10556560]; dopaminium(1+) [PMID 8891913, 10556560].